# The Drug/Metabolite Transporter (DMT) Superfamily (TC 2.A.7) (part 5 of 5)

Transporter Classification Database family. Class 2: Electrochemical Potential-driven Transporters; subclass 2.A: Porters (uniporters, symporters, antiporters). Superfamily: Drug/Metabolite Transporter (DMT) Superfamily. 394 transport systems.

Subfamily 2.A.7.26: The 2 or 4 TMS Small Multidrug Resistance-3 (SMR3) Family

2.A.7.26.1  YnfA of 108 aas and 4 TMSs. YnfA increases the antibiotics' resistance of E. coli strains isolated from the urinary tract, and is an SMR-like drug efflux pump (Sarkar et al. 2015).
Example: YnfA of E. coli [Bacteria]
Protein: ynfA (P76169) - UPF0060 membrane protein YnfA - Escherichia coli (strain K12) - 4 TMS - Cell inner membrane / Multi-pass membrane protein
PMIDs: 9278503, 16738553, 11867724, 15919996
Pfam: PF02694

2.A.7.26.2  MA_3936 (4 TMSs)
Example: MA_3936 of Methanosarcina acetivorans (gi#19918023) [Archaea]
Protein: MA_3936 (Q8TJ52) - UPF0060 membrane protein MA_3936 - Methanosarcina acetivorans (strain ATCC 35395 / DSM 2834 / JCM 12185 / C2A) - 4 TMS - Cell membrane / Multi-pass membrane protein
PMIDs: 11932238
Pfam: PF02694

2.A.7.26.3  Sitka Spruce 4 TMS YnfA family homologue (144aas).
Example: YnfA homologue of Picea sitchensis (ADE77612) [Plants]
Protein: D5ADJ3 - Putative uncharacterized protein - Picea sitchensis (Sitka spruce) - 4 TMS

2.A.7.26.4  Moss 4-5 TMS YnfA family homologue (197aas)
Example: YnfA homologue of Physcomitrella patens (A9T501) [Plants]
Protein: A9T501 - Predicted protein - physcomitrella patens subsp. patens - 4 TMS - Membrane / Multi-pass membrane protein
PMIDs: 18079367
Pfam: PF02694

2.A.7.26.5  Hypothetical protein, GK2092 (2 TMSs)
Example: GK2092 of Geobacillus kaustophilus (Q5KY59) [Bacteria]
Protein: Q5KY59 - Hypothetical conserved protein - geobacillus kaustophilus - 2 TMS - Endosome membrane / Multi-pass membrane protein
PMIDs: 15576355
Pfam: PF02694

2.A.7.26.6  MM_0735 (2 TMSs)
Example: MM_0735 of Methanosarcina mazei (Q8PYW4) [Archaea]
Protein: Q8PYW4 - Conserved protein - methanosarcina mazei - 2 TMS - Endosome membrane / Multi-pass membrane protein
PMIDs: 12125824
Pfam: PF02694

Subfamily 2.A.7.27: The Ca2+ Homeostasis Protein (Csg2) Family

2.A.7.27.1  Csg2 (Cls2) Ca2+ homeostasis protein. Cells lacking Csg2p accumulate Ca2+ in a pool which is exchangeable with extracellular Ca2+ . The mutant cells are Ca2+ sensitive. The protein has 410 amino acyl residues, with 9-10 TMSs. It exhibits an EF-hand Ca2+ binding motif on the lumenal side of the endoplasmic reticular membrane. It is possible that it functions in Ca2+ sequestration. It regulates the activities of CSH1 and SUR1 during mannosyl phosphorylinositol ceramid synthesis. It forms heterodimers with CSH1 and SUR1 (Beeler et al. 1994; Takita et al. 1995). Cls2p likely functions in releasing Ca2+ from the endoplasmic reticulum, somehow cooperating with calcineurin (Tanida et al. 1996). It regulates the transport and protein leves of the inositol phosphorlyceramide mannosyltransferases Csg1 and Csh1 (Uemura et al. 2007).
Example: Csg2 of Saccharomyces cerevisiae (P35206) [Yeast]
Substrates: calcium(2+)
Protein: CSG2 (P35206) - Mannosyl phosphorylinositol ceramide synthase regulatory protein CSG2 - Saccharomyces cerevisiae (strain ATCC 204508 / S288c) (Baker's yeast) - 9 TMS - Endoplasmic reticulum membrane / Multi-pass membrane protein
PMIDs: 8125941, 7854312, 7813418, 8091864, 2543907, 12954640, 16847258

Subfamily 2.A.7.28: The Solute Carrier 35G (SLC35G) Family

2.A.7.28.1  Solute carrier family 35 member G1 of 365 aas and 10 TMSs. Kamel et al. 2017 reviewed acute disseminated encephalomyelitis (ADEM) and suggested a role of SLC35G1. This is probably the same protein as recorded under TC# 2.A.7.28.8, but with several sequencing errors in one of the other.
Example: SLC35G1 of Homo sapiens (Q8BY79) [Animals]
Protein: Slc35g1 (Q8BY79) - Solute carrier family 35 member G1 - Mus musculus (Mouse) - 10 TMS - Membrane / Multi-pass membrane protein
PMIDs: 16141072, 15489334
Pfam: PF00892

2.A.7.28.2  Solute carrier family 35 member G2 of 412 aas and 10 TMSs in a 5 + 5 TMS arrangement. A novel DNA methylation-driver gene signature for long-term survival prediction of hepatitis-positive hepatocellular carcinoma patientshas been reported (Fu et al. 2022).
Example: SLC35G2 of Homo sapiens [Animals]
Protein: SLC35G2 (Q8TBE7) - Solute carrier family 35 member G2 - Homo sapiens (Human) - 9 TMS - Membrane / Multi-pass membrane protein
PMIDs: 11230166, 14702039, 16641997, 15489334, 17081983, 18691976
Pfam: PF00892

2.A.7.28.3  Solute carrier family 35 member G3
Example: SLC35G3 of Homo sapiens (Q5F297) [Animals]
Protein: Slc35g3 (Q5F297) - Solute carrier family 35 member G3 - Mus musculus (Mouse) - 9 TMS - Membrane / Multi-pass membrane protein
PMIDs: 9056918, 19468303
Pfam: PF00892

2.A.7.28.4  Solute carrier family 35 member G4, SLC35G4, of 338 aas and 10 TMSs. May be a pseudogene; function unknown.
Example: SLC35G4 of Homo sapiens [Animals]
Protein: SLC35G4 (P0C7Q5) - Solute carrier family 35 member G4 - Homo sapiens (Human) - 9 TMS - Membrane / Multi-pass membrane protein
PMIDs: 16177791, 17101974
Pfam: PF00892

2.A.7.28.5  Solute carrier family 35 member G5, SLC35G5, of 338 aas and 10 TMSs. The gene for SLC35G5 is commonly mutated in pre-NACT. Patients treated with neoadjuvant chemotherapy (NACT) for advanced high-grade serous ovarian carcinoma have a higher rate and shorter time to platinum-resistant recurrence (Marchocki et al. 2022).
Example: SLC35G5 of Homo sapiens [Animals]
Protein: SLC35G5 (Q96KT7) - Solute carrier family 35 member G5 - Homo sapiens (Human) - 9 TMS - Membrane / Multi-pass membrane protein
PMIDs: 11896452, 15489334, 17101974
Pfam: PF00892

2.A.7.28.6  Solute carrier family 35 member G6 of 338 aas and 10 TMSs. Endometriosis and migraines co-occur within individuals more than expected by chance, and this appears to involve mutant forms of SLC35G6 (Adewuyi et al. 2020).
Example: SLC35G6 of Homo sapiens [Animals]
Protein: SLC35G6 (P0C7Q6) - Solute carrier family 35 member G6 - Homo sapiens (Human) - 9 TMS - Membrane / Multi-pass membrane protein
PMIDs: 16625196, 17101974
Pfam: PF00892

2.A.7.28.7  Solute carrier family 35 member G3 (Acyl-malonyl-condensing enzyme 1?) (Transmembrane protein 21A) of 338 aas and 10 TMSs. The gene encoding this protein appears to have arisen by SVA-mediated retrotransposition of the SLC35G6 gene in the primate lineage.
Example: SLC35G3 of Homo sapiens [Animals]
Protein: SLC35G3 (Q8N808) - Solute carrier family 35 member G3 - Homo sapiens (Human) - 9 TMS - Membrane / Multi-pass membrane protein
PMIDs: 14702039, 15489334, 17101974
Pfam: PF00892

2.A.7.28.8  Solute carrier family 35 member G1 (Transmembrane protein 20). SLC35G1 is the first transporter identified to be extremely sensitive to chloride ions among those functioning on the basolateral membrane of intestinal epithelial cells (Mimura et al. 2024). Note: This may be the same protein as TC# 2.A.7.28.1 but with sequencing errors in one of the other.
Example: SLC35G1 of Homo sapiens [Animals]
Protein: SLC35G1 (Q2M3R5) - Solute carrier family 35 member G1 - Homo sapiens (Human) - 10 TMS - Membrane / Multi-pass membrane protein
PMIDs: 14702039, 15164054, 15489334
Pfam: PF00892

2.A.7.28.9  Uncharacterized transporter HP_1234BacteriaHP_1234 of Helicobacter pylori
Protein: HP_1234 (O25832) - Uncharacterized transporter HP_1234 - Helicobacter pylori (strain ATCC 700392 / 26695) (Campylobacter pylori) - 10 TMS - Cell membrane / Multi-pass membrane protein
PMIDs: 9252185
Pfam: PF00892

2.A.7.28.10  Uncharacterized protein of 340 aas and 10 TMSs
Example: UP of Chondrus crispus (Carragheen moss) (Irish moss) [Rhodophyta]
Protein: CHC_T00004747001 (R7QDD5) - Stackhouse genomic scaffold, scaffold_246 - Chondrus crispus (Carragheen moss) - 10 TMS

2.A.7.28.11  Uncharacterized protein of 304 aas and 10 TMSs.
Example: UP of Prochlorococcus marinus [Cyanobacteria]
Protein: Q7V7U0 - Integral membrane protein, DUF6 - Prochlorococcus marinus (strain MIT 9313) - 10 TMS

2.A.7.28.12  Prion-inhibition and propagation, HeLo domain of 901 aas. Contains a domain C-terminal to the transmembrane DMT domain that is homologous to that found in the family with TC# 1.C.104, the Heterokaryon Incompatibility Prion/Amyloid Protein (HET-s) Family.
Example: HeLo domain proteini of Umbilicaria pustulata
Protein: SLM34092.1 - Prion-inhibition and propagation, HeLo domain - Umbilicaria pustulata - 10 TMS

2.A.7.28.13  Pseudopaline exporter CntI (ZrmD) of 284 aas and 10 TMSs in a 5 + 5 TMS arrangement (Mégret-Cavalier et al. 2024).
Example: CntI of Pseudomonas aeruginosa
Protein: cntI (Q9HUX6) - Pseudopaline exporter CntI - Pseudomonas aeruginosa (strain ATCC 15692 / DSM 22644 / CIP 104116 / JCM 14847 / LMG 12228 / 1C / PRS 101 / PAO1) - 10 TMS - Cell inner membrane / Multi-pass membrane protein

Subfamily 2.A.7.29: The Uncharacterized DMT-1 (possible Mg2+ uptake porter) (U-DMT1) Family

2.A.7.29.1  Uncharacterized DUF803 protein of 814 aas and 10 TMSs.
Example: UP of Toxoplasma gondii
Protein: S7UTD5 - DUF803 domain-containing protein - Toxoplasma gondii (strain ATCC 50853 / GT1) - 10 TMS

2.A.7.29.2  Uncharacterized (possibly Mg2+) transport protein of 483 aas and 10 TMSs. May have magnesium transport activity (Wunderlich 2022).
Example: UP of Plasmodium falciparum
Protein: W7FSC1 - Uncharacterized protein - Plasmodium falciparum (isolate 7G8) - 10 TMS

2.A.7.29.3  Uncharacterized protein of 470 aas and 9 or 10 TMSs.
Example: UP of Pythium ultimum
Protein: K3WB25 - Uncharacterized protein - Pythium ultimum DAOM BR144 - 9 TMS

2.A.7.29.4  Probable Mg2+ transporter. May also transport other divalent cations such as Fe2+, Sr2+, Ba2+, Mn2+ and Co2+ but to a much lesser extent than Mg2+.
Example: Putative Mg2+ transporter of Glycine max (Soybean) (Glycine hispida)
Substrates: barium(2+), strontium(2+), magnesium(2+), cobalt(2+), iron(2+), manganese(2+)
Protein: C6TK29 - Probable magnesium transporter - Glycine max (Soybean) - 9 TMS - Cell membrane / Multi-pass membrane protein

Subfamily 2.A.7.30: The Uncharacterized DMT-2 (U-DMT2) Family

2.A.7.30.1  Hypothetical protein of 299 aas and 10 putative TMSs
Example: HP of Rhodopirellula baltica [Planctomycetes]
Protein: Q7URM2 - Predicted permease - Rhodopirellula baltica (strain SH1) - 9 TMS

2.A.7.30.2  Uncharacterized putative permease of 295 aas and 10 TMSs.
Example: UP of Flavobacterium frigoris
Protein: H7FLH6 - Uncharacterized protein - Flavobacterium frigoris PS1 - 10 TMS

Subfamily 2.A.7.31: The Uncharacterized DMT-3 (U-DMT3) Family

2.A.7.31.1  10 TMS DMT Superfamily member
Example: DMT protein of Myxococcus xanthus (Q1DCP3) [δ-Proteobacteria]
Protein: MXAN_RS06400 (Q1DCP3) - Putative membrane protein - Myxococcus xanthus (strain DK 1622) - 10 TMS

2.A.7.31.2  10 TMS DMT Superfamily member
Example: Legionella pneumophila (A5IFT5) [γ-Proteobacteria]
Protein: A5IFT5 - Transmembrane protein - Legionella pneumophila (strain Corby) - 10 TMS

2.A.7.31.3  10 TMS DMT Superfamily member
Example: DMT protein of Rhizobium torpici (L0LHM3) [α-Proteobacteria]
Protein: L0LHM3 - Transporter, dme family - Rhizobium tropici CIAT 899 - 10 TMS

Subfamily 2.A.7.32: The Uncharacterized DMT-4 (U-DMT4) Family

2.A.7.32.1  The transmembrane protein TMEM234 of 164 aas and 4 TMSs.
Example: TMEM234 of Homo sapiens [Animals]
Protein: TMEM234 (Q8WY98) - Transmembrane protein 234 - Homo sapiens (Human) - 2 TMS - Membrane / Multi-pass membrane protein

2.A.7.32.2  TMEM234 of 127 aas and 4 TMSs.
Example: TMEM234 of Caenorhabditis elegans [Animals]
Protein: Q4TT81 - Protein F53F10.8 - Caenorhabditis elegans - 4 TMS

2.A.7.32.3  Uncharacterized protein of 128 aas.
Example: UP of Dictyostelium discoideum [Slime molds]
Protein: DDB_G0277575 (Q54ZG7) - Transmembrane protein 234 homolog - Dictyostelium discoideum (Social amoeba) - 4 TMS - Membrane / Multi-pass membrane protein

2.A.7.32.4  Uncharcterized protein of 182 aas and 4 TMSs
Example: UP of Pyrenophora teres [Fungi]
Protein: E3REF2 - Putative uncharacterized protein - Pyrenophora teres f. teres (strain 0-1) (Barley net blotch fungus) - 4 TMS

2.A.7.32.5  Uncharacterized protein of 121 aas
Example: UP of Leishmania infantum [Protozoa]
Protein: A4I0H4 - Uncharacterized protein - Leishmania infantum - 3 TMS

2.A.7.32.6  TMEM234 of 234 aas and 4 TMSs in a 1 + 3 TMS arrangement. In zebrafish larvae, Tmem234 is essential for the organization and functional integrity of the pronephric glomerulus filtration barrier. Inactivation of Tmem234 expression results in foot process effacement and proteinuria. It is one of four highly podocyte-enriched proteins. Tmem234 is essential for the normal filtration barrier in the zebrafish pronephric glomerulus (Rodriguez et al. 2015).
Example: TMEM234 of Danio rerio (Zebrafish)
Protein: tmem234 (B8A4M2) - Transmembrane protein 234 - Danio rerio (Zebrafish) - 4 TMS - Membrane / Multi-pass membrane protein

Subfamily 2.A.7.33: The Uncharacterized DMT-5 (U-DMT5) Family

2.A.7.33.1  Putative permease of 116 aas with 4 TMSs.
Example: Permease of Solibacter usitatus [Acidobacteria]
Protein: Q01XV6 - Permease - Solibacter usitatus (strain Ellin6076) - 4 TMS

2.A.7.33.2  Uncharacterized protein of 116 aas.
Example: UP of Bacteroides fragilis [Bacteroidetes]
Protein: K1FP56 - Uncharacterized protein - Bacteroides fragilis HMW 616 - 3 TMS

2.A.7.33.3  Uncharacterized protein of 123 aas.
Example: UP of Burkholderia caribensis [Proteobacteria]
Protein: W4NVH2 - Permease of the drug/metabolite transporter (DMT) superfamily - Burkholderia caribensis MBA4 - 5 TMS

2.A.7.33.4  EmaA-like transporter of 111 aas.
Example: UP of Dactylococcopsis salina [Cyanobacteria]
Substrates: protein polypeptide chain
Protein: K9Z157 - EamA-like transporter family - Dactylococcopsis salina PCC 8305 - 4 TMS

2.A.7.33.5  Uncharacterized protein of 116 aas
Example: UP of Olsenilla profusa [Actinobacteria]
Protein: U2UX39 - EamA-like transporter family protein - Olsenella profusa F0195 - 4 TMS

2.A.7.33.6  Uncharacterized protein of 114 aas and 4 TMSs
Example: UP of Thermincola potens
Protein: D5XB62 - Uncharacterized protein - Thermincola potens (strain JR) - 4 TMS

2.A.7.33.7  SMR protein of 127 aas and 4 TMSs
Example: SMR protein of Nostoc punctiforme
Substrates: drug
Protein: B2J5K2 - Small multidrug resistance protein - Nostoc punctiforme (strain ATCC 29133 / PCC 73102) - 4 TMS - Cell membrane / Multi-pass membrane protein

Subfamily 2.A.7.34: The Uncharacterized DMT-6 (U-DMT6) Family

2.A.7.34.1  DUF486 transporter of 113 aas and 4 TMSs.
Example: UP of Laribacter hongknogensis [Proteobacteria]
Protein: C1D6W6 - DUF486 domain containing protein - Laribacter hongkongensis (strain HLHK9) - 4 TMS

2.A.7.34.2  DUF486 transporter of 117 aas and 4 TMSs.
Example: UP of Xanthomonas campestris [Proteobacteria]
Protein: B0RV55 - Putative membrane protein, DUF486 - Xanthomonas campestris pv. campestris (strain B100) - 4 TMS

2.A.7.34.3  DUF486 homologue of 122 aas
Example: UP of Bacteroides fragilis [Bacteroidetes]
Protein: Q64X46 - Uncharacterized protein - Bacteroides fragilis (strain YCH46) - 4 TMS

2.A.7.34.4  DUF486 homologue of 112 aas
Example: UP of Methanococcus maripaludis [Euryarchaeota]
Protein: Q6LXR9 - Putative uncharacterized protein - Methanococcus maripaludis (strain S2 / LL) - 4 TMS

2.A.7.34.5  DUF486 homologue of 124 aas
Example: UP of Cytophaga hutchinsonii [Bacteroidetes]
Protein: Q11YS2 - Putative uncharacterized protein - Cytophaga hutchinsonii (strain ATCC 33406 / NCIMB 9469) - 4 TMS

2.A.7.34.6  DUF486 homologue of 122 aas
Example: UP of Brachyspira intermedia [Spirochaeta]
Protein: G0ENB6 - Uncharacterized protein - Brachyspira intermedia (strain ATCC 51140 / PWS/A) - 4 TMS

2.A.7.34.7  Small multidrug resistance (SMR) protein of 116 aas
Example: SMR protein of Terriglobus saanensis [Acidobacteria]
Substrates: drug
Protein: E8UXU2 - Small multidrug resistance protein - Terriglobus saanensis (strain ATCC BAA-1853 / DSM 23119 / SP1PR4) - 4 TMS

2.A.7.34.8  Uncharacterized protein of 179 aas
Example: UP of Emiliania huxleyi [Heptophyceae (Eukaryote)]
Protein: R1CVI4 - Uncharacterized protein - Emiliania huxleyi CCMP1516 - 4 TMS

2.A.7.34.9  Uncharacterized protein of 146 aas
Example: UP of Guillardia theta [Cryptophyta (Eukaryotes)]
Protein: GUITHDRAFT_150380 (L1JZ11) - Uncharacterized protein - Guillardia theta CCMP2712 - 4 TMS

Subfamily 2.A.7.35: The Uncharacterized DMT-7 (U-DMT7) Family

2.A.7.35.1  Membrane protein of 280 aas and 9 TMSs.
Example: Membrane protein of Corynebacterium matruchotii (E0DBX6) [Actinobacteria]
Protein: E0DBX6 - Putative membrane protein - Corynebacterium matruchotii ATCC 14266 - 9 TMS

2.A.7.35.2  NIPA family member of 419 aas and 9 or 10 TMSs.
Example: NIPA family member of Streptomyces coelicolor [Actinobacteria]
Substrates: magnesium(2+)
Protein: Q9RIT4 - Putative integral membrane protein - Streptomyces coelicolor (strain ATCC BAA-471 / A3(2) / M145) - 9 TMS

2.A.7.35.3  Uncharacterized permease of 370 aas and 9 or 10 TMSs.
Example: UP of Frankia sp. [Actinobacteria]
Protein: A8KZL1 - Putative uncharacterized protein - Frankia sp. (strain EAN1pec) - 9 TMS

2.A.7.35.4  Uncharacterized protein of 311 aas and 9 or 10 TMSs
Example: UP of Kribbella flavida [Actinobacteria]
Protein: D2PTM6 - Uncharacterized protein - Kribbella flavida (strain DSM 17836 / JCM 10339 / NBRC 14399) - 9 TMS

2.A.7.35.5  Uncharacterized protein of 292 aas and 9 TMSs
Example: UP of Streptomyces grisius [Actinobacteria]
Protein: B1VVI2 - Putative integral membrane protein - Streptomyces griseus subsp. griseus (strain JCM 4626 / NBRC 13350) - 8 TMS

2.A.7.35.6  Uncharacterized protein of 299 aas and 9 TMSs
Example: UP of Streptomyces coelicolor [Actinobacteria]
Protein: O86668 - Putative integral membrane protein - Streptomyces coelicolor (strain ATCC BAA-471 / A3(2) / M145) - 8 TMS

2.A.7.35.7  Uncharacterized protein of 295 aas and 9 or 10 TMSs.
Example: UP of Conexibacter woesei [Actinobacteria]
Protein: D3FBR1 - Uncharacterized protein - Conexibacter woesei (strain DSM 14684 / JCM 11494 / NBRC 100937 / ID131577) - 9 TMS

2.A.7.35.8  Uncharacterized protein of 289 aas and 9 TMSs.
Example: UP of Amycolatopsis mediterranei [Actinobacteria]
Protein: D8I008 - Integral membrane protein - Amycolatopsis mediterranei (strain U-32) - 9 TMS

2.A.7.35.9  Uncharacterized protein of 303 aas and 9 TMSs
Example: UP of Thermobifida fusca [Actinobacteria]
Protein: Q47MN1 - Putative uncharacterized protein - Thermobifida fusca (strain YX) - 9 TMS

2.A.7.35.10  Uncharacterized protein of 324 aas and 9 TMSs.
Example: UP of Mycobacterium intracellulare
Protein: WP_064937995 - WP_064937995.1 hypothetical protein - Mycobacterium intracellulare - 9 TMS

2.A.7.36.1  EamA-like transporter of 287 aas and 10 TMSs
Example: EamA-like protein of Mycobacterium chubuense
Substrates: cysteine, asparagine, glutamine
Protein: KMO78866 - KMO78866.1 EamA-like transporter family protein - Mycolicibacterium chubuense - 10 TMS

2.A.7.36.2  Uncharacterized protein of 283 aas and 10 TMSs
Example: UP of Acidothermus cellulolyticus
Protein: A0LUP5 - Uncharacterized protein - Acidothermus cellulolyticus (strain ATCC 43068 / 11B) - 10 TMS

2.A.7.36.3  Uncharacterized protein of 275 aas and 10 TMSs
Example: UP of Geodermatophilus obscurus
Protein: D2SBK8 - Uncharacterized protein - Geodermatophilus obscurus (strain ATCC 25078 / DSM 43160 / JCM 3152 / G-20) - 10 TMS

2.A.7.36.4  Uncharacterized protein of 291 aas and 10 TMSs
Example: UP of Truepera radiovictrix
Protein: D7CRI8 - Uncharacterized protein - Truepera radiovictrix (strain DSM 17093 / CIP 108686 / LMG 22925 / RQ-24) - 10 TMS

2.A.7.36.5  Uncharacterized protein of 281 aas and 10 TMSs
Example: UP of Methanolobus psychrophilus
Protein: K4M9J6 - Uncharacterized protein - Methanolobus psychrophilus R15 - 10 TMS

2.A.7.36.6  
Protein: O50525 - Putative integral membrane protein - Streptomyces coelicolor (strain ATCC BAA-471 / A3(2) / M145) - 10 TMS

2.A.7.36.7  
Protein: AKH96890.1

2.A.7.36.8  
Protein: OIO64343.1

2.A.7.36.9  
Protein: PKL30700.1

2.A.7.36.10  
Protein: QSG04444.1

2.A.7.37.1  Uncharacterized protein of 164 aas and 4 TMSs.
Example: UP of Delftia acidovorans
Protein: A9BQS6 - Uncharacterized protein - Delftia acidovorans (strain DSM 14801 / SPH-1) - 3 TMS

2.A.7.37.2  Uncharacterized protein of 132 aas and 4 TMSs.
Example: UP of Pseudomonas chlororaphis subsp. aureofaciens
Protein: J2XWV2 - Uncharacterized protein - Pseudomonas chlororaphis subsp. aureofaciens 30-84 - 4 TMS

2.A.7.37.3  Uncharacterized protein of 139 aas and 4 TMSs.
Example: UP of Rhizobium mesoamericanum
Protein: K0Q2P4 - Transporter - Rhizobium mesoamericanum STM3625 - 3 TMS

2.A.7.38.1  Uncharacterized protein of 301 aas and 10 or fewer TMSs.
Example: UP of Parvibaculum lavamentivorans
Protein: A7HRC0 - Uncharacterized protein - Parvibaculum lavamentivorans (strain DS-1 / DSM 13023 / NCIMB 13966) - 7 TMS

2.A.7.38.2  Uncharacterized protein of 343 aas and 10 TMSs
Example: UP of Agrobacterium radiobacter
Protein: W1KYZ6 - Membrane protein - Agrobacterium radiobacter DSM 30147 - 10 TMS

2.A.7.38.3  Uncharacterized protein of 298 aas and 10 TMSs
Example: UP of Maritimibacter alkaliphilus
Protein: A3VAR1 - Membrane protein, putative - Maritimibacter alkaliphilus HTCC2654 - 10 TMS

2.A.7.40.1  Uncharacterized protein of 292 aas and 10 TMSs.
Example: UP of Desulfobacca acetoxidans
Protein: F2NJV5 - Uncharacterized protein - Desulfobacca acetoxidans (strain ATCC 700848 / DSM 11109 / ASRB2) - 10 TMS

2.A.7.40.2  Uncharacterized protein of 297 aas and 10 TMSs
Example: UP of Fibrisoma limi
Protein: I2GQU8 - Uncharacterized protein - Fibrisoma limi BUZ 3 - 10 TMS

2.A.7.40.3  Uncharacterized protein of 324 aas and 10 TMSs
Example: UP of Methylotenera versatilis
Protein: D7DP26 - Uncharacterized protein - Methylotenera versatilis (strain 301) - 10 TMS

2.A.7.40.4  DMT family transporter of 290 aas and 10 TMSs.
Example: Transporter of Patescibacteria group bacterium (groundwater metagenome)
Protein: TAL48765.1 - DMT family transporter - Patescibacteria group bacterium - 10 TMS

2.A.7.40.5  
Protein: PKL40543.1

2.A.7.41.1  Uncharacterized protein of 178 aas and 4 TMSs
Example: UP of Corynebacterium glutamicum
Protein: Q8NTX6 - Hypothetical membrane protein - Corynebacterium glutamicum (strain ATCC 13032 / DSM 20300 / JCM 1318 / LMG 3730 / NCIMB 10025) - 4 TMS

2.A.7.41.2  Uncharacterized protein of 150 aas and 4 TMSs.
Example: UP of Mobilicoccus pelagius
Protein: H5UTD8 - Uncharacterized protein - Mobilicoccus pelagius NBRC 104925 - 4 TMS

2.A.7.41.3  Uncharacterized protein of 149 aas and 4 TMSs
Example: UP of Arsenicicoccus bolidensis
Protein: WP_029212855 - WP_029212855.1 hypothetical protein - Arsenicicoccus bolidensis - 4 TMS

2.A.7.41.4  Uncharacterized protein of 110 aas and 3 TMSs; possibly an incomplete sequence.
Example: UP of Corynebacterium pseudogenitalium
Protein: WP_040425496 - WP_040425496.1 hypothetical protein - Corynebacterium pseudogenitalium - 3 TMS

2.A.7.41.5  Uncharacterized protein of 235 aas and 4 TMSs.
Example: UP of Raineyella antarctica
Protein: SDB79733 - SDB79733.1 hypothetical protein GA0111570_1012 - Raineyella antarctica - 4 TMS

2.A.7.42.1  Uncharacterized protein of 140 aas and 4 TMSs.
Example: UP of Actinopolyspora alba
Protein: WP_092929777 - WP_092929777.1 hypothetical protein - Actinopolyspora alba - 4 TMS

2.A.7.42.2  Uncharacterized protein of 139 aas and 4 TMSs
Example: UP of Streptomyces rimosus
Protein: WP_050503534.1 - hypothetical protein - Streptomyces rimosus - 4 TMS

2.A.7.42.3  Uncharacterized protein of 147 aas and 4 TMSs
Example: UP of Planobispora rosea
Protein: WP_068921667 - WP_068921667.1 hypothetical protein - Planobispora rosea - 4 TMS

2.A.7.42.4  Uncharacterized protein of 141 aas and 4 TMSs
Example: UP of Thermobispora bispora
Protein: WP_013133699 - WP_013133699.1 hypothetical protein - Thermobispora bispora - 4 TMS

2.A.7.42.5  Uncharacterized protein of 143 aas and 4 TMSs.
Example: UP of Glycomyces arizonensis
Protein: WP_026924617.1 - hypothetical protein - Glycomyces arizonensis - 4 TMS

2.A.7.42.6  Uncharacterized protein of 140 aas and 4 TMSs
Example: UP of Nocardiopsis trehalosi
Protein: WP_067965873 - WP_067965873.1 hypothetical protein - Nocardiopsis trehalosi - 4 TMS

2.A.7.42.7  Uncharacterized protein of 149 aas and 4 TMSs
Example: UP of Dietzia alimentaria
Protein: WP_069389241.1 - hypothetical protein - Dietzia alimentaria - 4 TMS

2.A.7.43.1  Uncharacterized protein of 129 aas and 4 TMSs
Example: UP of Bauldia litoralis
Protein: WP_090876475.1 - hypothetical protein - Bauldia litoralis - 4 TMS

2.A.7.43.2  Uncharacterized protein of 121 aas and 4 TMSs.
Example: UP of Dehalococcoides mccartyi
Protein: WP_012881464.1 - hypothetical protein - Dehalococcoides mccartyi - 4 TMS

2.A.7.43.3  Uncharacterized protein of 128 aas and 4 TMSs
Example: UP of Lokiarchaeum sp. GC14_75 (marine sediment metagenome)
Protein: KKK41372.1 - hypothetical protein Lokiarch_43620 - Lokiarchaeum sp. GC14_75 - 4 TMS

2.A.7.43.4  Uncharacterized protein of 126 aas and 4 TMSs
Example: UP of Dehalogenimonas alkenigignens
Protein: WP_058438292.1 - hypothetical protein - Dehalogenimonas alkenigignens - 4 TMS

2.A.7.43.5  Uncharacterized protein of 130 aas and 4 TMSs in a 1 + 3 TMS arrangement, a characteristic of members of this family.
Example: UP of Haloferax denitrificans
Protein: WP_004969776.1 - hypothetical protein - Haloferax denitrificans - 4 TMS

2.A.7.43.6  Uncharacterized protein of 131 aas and 4 TMSs in a 1 + 2 + 1 TMS arrangement.
Example: UP of Candidatus Prometheoarchaeum syntrophicum
Protein: wp_147664752

2.A.7.43.7  Uncharacterized protein of 143 aas and 4 TMSs in a 1 + 2 + 1 TMS arrangement.
Example: UP of Marmoricola solisilvae
Protein: WP_123232055 - WP_123232055.1 hypothetical protein - Marmoricola solisilvae - 4 TMS

2.A.7.43.8  Uncharacterized protein of 149 aas and 4 TMSs
Example: UP of Chloroflexi bacterium (marine sediment metagenome)
Protein: RLC55276.1 - hypothetical protein DRI30_07860 - Chloroflexi bacterium - 3 TMS

2.A.7.43.9  Uncharacterized protein of 482 aas and 14 TMSs in a 4 + 2 + 4 + 4 TMS arrangement. The first 4 TMSs are homologous to proteins in subfamily 2.A.7.43, but the C-terminal region shows sequence similarity with 9.B.241.2.5, an integral membrane geranylgeranylglycerol-phosphate geranylgeranyltransferase with 9 TMSs.
Example: UP of candidate division Zixibacteria bacterium HGW-Zixibacteria-1].
Protein: PKK83642.1 - hypothetical protein CVT49_07755 - candidate division Zixibacteria bacterium HGW-Zixibacteria-1 - 14 TMS

2.A.7.43.10  This uncharacterized protein is annotated in the NCBI database as an NAD-dependent epimerase/dehydratase family protein of 461 aas and 4 C-terminal TMSs that are homologous to the members of TC subfamily 2.A.7.43, but the rest of the protein is hydrophilic and presumable is a fusion between the N-terminal dehydratase and the C-terminal DMT domain.
Example: UP of an α-proteobacterium
Protein: TMJ72763 - TMJ72763.1 NAD-dependent epimerase/dehydratase family protein, partial - Alphaproteobacteria bacterium - 5 TMS

2.A.7.43.11  Uncharacterized protein of 167 aas and 4 TMSs
Example: UP of Leptonema illini (bioanode metagenome)
Protein: KAB2930967.1 - hypothetical protein F9K24_14840 - Leptonema illini - 4 TMS

2.A.7.43.12  Uncharacterized protein of 291 aas and 8 TMSs, where the 4 TMSs of many members of this subfamily are duplicaed to give two 4 TMS domains, each with a 1 + 2 + 1 TMS arrangement.
Example: UP of Nitrospiraceae bacterium (marine sediment metagenome)
Protein: NIA15003.1 - hypothetical protein GWP08_13095 - Nitrospiraceae bacterium - 8 TMS

2.A.7.44.1  DUF2227 family putative metal-binding protein of 156 aas and 4 TMSs in a 2 + 2 arrangement.
Example: DUF2227 protein of Methanococcoides methylutens
Protein: WP_048206392.1 - DUF2227 family putative metal-binding protein - Methanococcoides methylutens - 4 TMS

2.A.7.44.2  Uncharacterized protein of 164 aas and 4 TMSs in a 2 + 2 arrangement.
Example: UP of Gemmatimonadetes bacterium (sponge metagenome)
Protein: MYC15386.1 - hypothetical protein F4Y39_16825 - Gemmatimonadetes bacterium - 4 TMS

2.A.7.44.3  Uncharacterized protein of 149 aas and 4 TMSs in a 2 + 2 arrangement.
Example: UP of Thermus aquaticus
Protein: KOX91182.1 - hypothetical protein BVI061214_00106 - Thermus aquaticus - 4 TMS

2.A.7.44.4  DUF2227 family putative metal-binding protein of 152 aas and 4 TMSs.
Example: DUF2227 protein of Abditibacterium utsteinense
Protein: WP_105482921.1 - DUF2227 family putative metal-binding protein - Abditibacterium utsteinense - 4 TMS

2.A.7.44.5  Uncharacterized protein of 151 aas and 5 TMSs
Example: UP of Chloroflexi bacterium
Protein: RPI82882.1 - hypothetical protein EHM41_17310 - Chloroflexi bacterium - 5 TMS

2.A.7.44.6  Uncharacterized protein of 156 aas and 3 or 4 TMSs.
Example: bacterium [UP of candidate division Zixibacteria]
Protein: OGC94042.1 - hypothetical protein A2W25_11715 - candidate division Zixibacteria bacterium RBG_16_53_22 - 3 TMS

2.A.7.44.7  Metal-dependent hydrolase of 173 aas and 4 TMSs
Example: Putative hydrolase of Butyrivibrio proteoclasticus
Protein: WP_042258603.1 - metal-dependent hydrolase - Butyrivibrio proteoclasticus - 3 TMS

2.A.7.44.8  Membrane-bound metal-dependent hydrolase of 318 aas and 5 TMSs with an N-terminal YdjM domain.
Example: Hydrolase of Calderihabitans maritimus
Protein: GAW92154 - GAW92154.1 membrane-bound metal-dependent hydrolase - Calderihabitans maritimus - 5 TMS

2.A.7.44.9  Uncharacterized protein of 190 aas and 3 or 4 TMSs
Example: UP of Candidatus Woesebacteria bacterium
Protein: OGM61492.1 - hypothetical protein A2961_00625 - Candidatus Woesebacteria bacterium RIFCSPLOWO2_01_FULL_39_21 - 3 TMS

2.A.7.44.10  Uncharacterized protein of 289 aas and 7 TMSs in a 1 + 1 + 1 + 2 + 2 TMS arrangement
Example: UP of Proteobacteria bacterium (phyllosphere metagenome)
Protein: RYZ92524.1 - hypothetical protein EOP06_04045 - Proteobacteria bacterium - 7 TMS

2.A.7.44.11  Metal-dependent hydrolase of 317 aas and 6 TMSs in a 1 + 2 + 2 + 1 arrangement.
Example: Hydrolase of Geosporobacter subterraneus
Protein: WP_110940721.1 - metal-dependent hydrolase - Geosporobacter subterraneus - 6 TMS

2.A.7.45.1  DMT!. putative organic solute transporter of 434 aas and 9 apparent TMSs in a 2 + 7 TMS arrangement (Wunderlich 2022).
Example: DMT1 of Plasmodium falciparum
Protein: DMT1 (Q8IBU2) - Drug/metabolite transporter DMT1, putative - Plasmodium falciparum (isolate 3D7) - 9 TMS - Membrane / Multi-pass membrane protein